GMC1 (SGD:S000002914)
Organism: Saccharomyces cerevisiae S288C
Type: Gene Ontology causal activity model

Annotated activities:
- GMC1 acts in meiotic cell cycle [PMID 22194413]
- GMC1 has no recorded molecular function [GO_REF:0000015]
- GMC1 acts in synaptonemal complex organization [PMID 22194413]
Other statements:
- GMC1 has no recorded location [GO_REF:0000015]